MIBiG BGC0001919: neoantimycin

Organism: Streptomyces orinoci (NCBI taxon 67339)
Biosynthetic class: NRPS, Type I; PKS
Locus: LC375136.1
Annotation: completeness unknown, quality questionable.

Compounds
- neoantimycin: C36H46N2O12, 698.3051 Da; SMILES CCC(C)C1C(=O)OC(C(C(=O)OC(C(=O)OC(C(C(C(=O)O1)(C)C)O)CC2=CC=CC=C2)C(C)C)NC(=O)C3=C(C(=CC=C3)NC=O)O)C; bioactivity: cytotoxic; database ids pubchem:585842

Assembly line
Modules named Unk have no recorded position, so they may be out of order or listed twice.
Module Unk01 on natB (NRPS type1): adenylation selecting threonine [Structure-based inference; Homology; Heterologous expression]
Module Unk02 on natI (NRPS type1): adenylation selecting anthanillic acid [Structure-based inference; Homology; Heterologous expression]

Genes, in cluster order
- BBD17757.1: hypothetical protein
- natA (BBD17758.1): sigma factor. predicted role: regulatory
- natB (BBD17759.1): non-ribosomal peptide synthetase. predicted role: biosynthetic; domain order Condensation_Starter - AMP-binding - PCP - Condensation_LCL - CAL_domain - PKS_KR - PCP - Condensation_LCL - CAL_domain - PKS_KR - PCP
- natC (BBD17760.1): polyketide synthase. predicted role: biosynthetic; domain order PKS_KS(Trans-AT-KS) - PKS_AT - cMT - PCP
- natD (BBD17761.1): non-ribosomal peptide synthetase. predicted role: biosynthetic; domain order Condensation_LCL - CAL_domain - PKS_KR - PCP - Thioesterase
- natE (BBD17762.1): mbtH. predicted role: biosynthetic, additional
- natF (BBD17763.1): NAD-dependent reductase. predicted role: other
- natG (BBD17764.1): thioesterase. predicted role: biosynthetic, additional; domain order Thioesterase
- natH (BBD17765.1): 4'-phosphopantetheinyl transferase. predicted role: biosynthetic, additional; domain order ACPS
- natI (BBD17766.1): AMP-ligase. predicted role: biosynthetic, additional; domain order AMP-binding
- natJ (BBD17767.1): acyl carrier protein. predicted role: biosynthetic, additional; domain order PP-binding
- natK (BBD17768.1): epoxidase component
- natL (BBD17769.1): epoxidase component
- natM (BBD17770.1): epoxidase component
- natN (BBD17771.1): epoxidase component
- natO (BBD17772.1): epoxidase component. predicted role: other
- natP (BBD17773.1): tryptophan dioxygenase
- natQ (BBD17774.1): kynurenine formamidase. predicted role: biosynthetic, additional; domains Abhydrolase_6
- natR (BBD17775.1): kynureninase. predicted role: biosynthetic, additional; domain order Aminotran_5
- BBD17776.1: phosphoesterase

References: PMID 30166552